Pathway figure: Exosome biogenesis, secretion, and fate in mesenchymal stem cells
Paper: Therapeutic and Diagnostic Roles of MSC‐Derived Exosomes in Alzheimer's Disease. Vinay Shankar Patil, et al. Brain Behav. 2025 Dec;15(12). PMC12683074, F2
Candidate Homo sapiens genes, from OCR of the figure and alias matching: TSG101, CD63, CD81, CD9

Caption: Exosome biogenesis, secretion, and fate in mesenchymal stem cells. Early sorting endosomes mature into multivesicular bodies containing intraluminal vesicles (future exosomes) that are loaded with proteins, lipids, and RNAs through ESCRT‐dependent and ESCRT‐independent pathways. These multivesicular bodies either fuse with lysosomes for degradation or with the plasma membrane to release 30–150 nm exosomes, which are then taken up by recipient cells via receptor‐mediated internalization
